valine--tRNA ligase
Rhea reaction RHEA:10704 (part 1 of 2)

Enzyme classification: EC 6.1.1.9, valine--tRNA ligase
Equation: tRNA(Val) + L-valine + ATP = L-valyl-tRNA(Val) + AMP + diphosphate
Participants:
- tRNA(Val): GENERIC:9672; reactive part AMP 3'-end residue (CHEBI:78442)
- L-valine [L-valine zwitterion]: CHEBI:57762; formula C5H11NO2, charge 0; SMILES CC(C)[C@H]([NH3+])C(=O)[O-]
- ATP [ATP(4−)]: CHEBI:30616; formula C10H12N5O13P3, charge -4; SMILES Nc1ncnc2c1ncn2[C@@H]1O[C@H](COP(=O)([O-])OP(=O)([O-])OP(=O)([O-])[O-])[C@@H](O)[C@H]1O
- L-valyl-tRNA(Val): GENERIC:9708; reactive part 3'-(L-valyl)adenylyl group (CHEBI:78537)
- AMP [adenosine 5'-monophosphate(2−)]: CHEBI:456215; formula C10H12N5O7P, charge -2; SMILES Nc1ncnc2c1ncn2[C@@H]1O[C@H](COP(=O)([O-])[O-])[C@@H](O)[C@H]1O
- diphosphate [diphosphate(3−)]: CHEBI:33019; formula HO7P2, charge -3; SMILES O=P([O-])([O-])OP(=O)([O-])O
Reaction SMILES (left to right): *P(=O)([O-])OC[C@H]1O[C@@H](N2C=NC3=C(N)N=CN=C32)[C@H](O)[C@@H]1O.CC(C)[C@H]([NH3+])C(=O)[O-].NC1=NC=NC2=C1N=CN2[C@@H]1O[C@H](COP(=O)([O-])OP(=O)([O-])OP(=O)([O-])[O-])[C@@H](O)[C@H]1O>>*P(=O)([O-])OC[C@H]1O[C@@H](N2C=NC3=C(N)N=CN=C32)[C@H](O)[C@@H]1OC(=O)[C@@H]([NH3+])C(C)C.NC1=NC=NC2=C1N=CN2[C@@H]1O[C@H](COP(=O)([O-])[O-])[C@@H](O)[C@H]1O.O=P([O-])([O-])OP(=O)([O-])O
Status: approved, chemically balanced.
Gene Ontology function: GO:0004832 valine-tRNA ligase activity
Cross-references: EcoCyc VALINE--TRNA-LIGASE-RXN; MetaCyc VALINE--TRNA-LIGASE-RXN; KEGG R03665

Enzymes curated in Swiss-Prot (342 proteins, 336 organisms):
- Homo sapiens (Human): VARS1, Valine--tRNA ligase (P26640; physiological direction left-to-right; experimental; PMID:8428657); VARS2, Valine--tRNA ligase, mitochondrial (Q5ST30; experimental; PMID:24827421)
- Rattus norvegicus (Rat): Vars1, Valine--tRNA ligase (Q04462; physiological direction left-to-right; experimental; PMID:8428657); Vars2, Valine--tRNA ligase, mitochondrial (Q6MG21; by similarity)
- Acinetobacter baylyi (strain ATCC 33305 / BD413 / ADP1): valS, Valine--tRNA ligase (Q6F8F0; by sequence model)
- Actinobacillus pleuropneumoniae serotype 3 (strain JL03): valS, Valine--tRNA ligase (B0BR94; by sequence model)
- Actinobacillus pleuropneumoniae serotype 5b (strain L20): valS, Valine--tRNA ligase (A3N2F0; by sequence model)
- Actinobacillus pleuropneumoniae serotype 7 (strain AP76): valS, Valine--tRNA ligase (B3GYI3; by sequence model)
- Aeropyrum pernix (strain ATCC 700893 / DSM 11879 / JCM 9820 / NBRC 100138 / K1): valS, Valine--tRNA ligase (Q9YAZ0)
- Agrobacterium fabrum (strain C58 / ATCC 33970) (Agrobacterium tumefaciens (strain C58)): valS, Valine--tRNA ligase (Q8UEN6; by sequence model)
- Alcanivorax borkumensis (strain ATCC 700651 / DSM 11573 / NCIMB 13689 / SK2): valS, Valine--tRNA ligase (Q0VSA8; by sequence model)
- Aliivibrio fischeri (strain ATCC 700601 / ES114) (Vibrio fischeri): valS, Valine--tRNA ligase (Q5E7U0; by sequence model)
- Amoebophilus asiaticus (strain 5a2): valS, Valine--tRNA ligase (B3ETM6; by sequence model)
- Anaplasma marginale (strain St. Maries): valS, Valine--tRNA ligase (Q5P9M8; by sequence model)
- Anoxybacillus flavithermus (strain DSM 21510 / WK1): valS, Valine--tRNA ligase (B7GH39; by sequence model)
- Aquifex aeolicus (strain VF5): valS, Valine--tRNA ligase (O67411; by sequence model)
- Arabidopsis thaliana (Mouse-ear cress): EMB2247, Valine--tRNA ligase, chloroplastic/mitochondrial 2 (F4KE63; curator inference); TWN2, Valine--tRNA ligase, mitochondrial 1 (P93736; curator inference)
- Archaeoglobus fulgidus (strain ATCC 49558 / DSM 4304 / JCM 9628 / NBRC 100126 / VC-16): valS, Valine--tRNA ligase (O28059; by sequence model)
- Aromatoleum aromaticum (strain DSM 19018 / LMG 30748 / EbN1) (Azoarcus sp. (strain EbN1)): valS, Valine--tRNA ligase (Q5NXL5; by sequence model)
- Azoarcus olearius: valS, Valine--tRNA ligase (A1K9L8; by sequence model)
- Bacillus anthracis: valS, Valine--tRNA ligase (Q81LD3; by sequence model)
- Bacillus cereus (strain ATCC 10987 / NRS 248): valS, Valine--tRNA ligase (Q72ZW8; by sequence model)
- Bacillus cereus (strain ATCC 14579 / DSM 31 / CCUG 7414 / JCM 2152 / NBRC 15305 / NCIMB 9373 / NCTC 2599 / NRRL B-3711): valS, Valine--tRNA ligase (Q817R6; by sequence model)
- Bacillus cereus (strain ZK / E33L): valS, Valine--tRNA ligase (Q633Y6; by sequence model)
- Bacillus licheniformis (strain ATCC 14580 / DSM 13 / JCM 2505 / CCUG 7422 / NBRC 12200 / NCIMB 9375 / NCTC 10341 / NRRL NRS-1264 / Gibson 46): valS, Valine--tRNA ligase (Q65GK8; by sequence model)
- Bacillus subtilis (strain 168): valS, Valine--tRNA ligase (Q05873; by sequence model)
- Bacillus thuringiensis subsp. konkukian (strain 97-27): valS, Valine--tRNA ligase (Q6HD68; by sequence model)
- Bacteroides fragilis (strain ATCC 25285 / DSM 2151 / CCUG 4856 / JCM 11019 / LMG 10263 / NCTC 9343 / Onslow / VPI 2553 / EN-2): valS, Valine--tRNA ligase (Q5LGN1; by sequence model)
- Bacteroides fragilis (strain YCH46): valS, Valine--tRNA ligase (Q64XH6; by sequence model)
- Bacteroides thetaiotaomicron (strain ATCC 29148 / DSM 2079 / JCM 5827 / CCUG 10774 / NCTC 10582 / VPI-5482 / E50): valS, Valine--tRNA ligase (Q89ZM4; by sequence model)
- Bartonella henselae (strain ATCC 49882 / DSM 28221 / CCUG 30454 / Houston 1) (Rochalimaea henselae): valS, Valine--tRNA ligase (Q6G2V3; by sequence model)
- Bartonella quintana (strain Toulouse) (Rochalimaea quintana): valS, Valine--tRNA ligase (Q6FZB1; by sequence model)
- Bdellovibrio bacteriovorus (strain ATCC 15356 / DSM 50701 / NCIMB 9529 / HD100): valS, Valine--tRNA ligase (Q6MQK8; by sequence model)
- Bifidobacterium longum (strain DJO10A): valS, Valine--tRNA ligase (B3DU23; by sequence model)
- Bifidobacterium longum (strain NCC 2705): valS, Valine--tRNA ligase (Q8G777; by sequence model)
- Bifidobacterium longum subsp. infantis (strain ATCC 15697 / DSM 20088 / JCM 1222 / NCTC 11817 / S12): valS, Valine--tRNA ligase (B7GTW0; by sequence model)
- Blochmanniella floridana: valS, Valine--tRNA ligase (Q7VQT2; by sequence model)
- Blochmanniella pennsylvanica (strain BPEN): valS, Valine--tRNA ligase (Q493Z9; by sequence model)
- Bordetella bronchiseptica (strain ATCC BAA-588 / NCTC 13252 / RB50) (Alcaligenes bronchisepticus): valS, Valine--tRNA ligase (Q7WHM6; by sequence model)
- Bordetella parapertussis (strain 12822 / ATCC BAA-587 / NCTC 13253): valS, Valine--tRNA ligase (Q7W6P3; by sequence model)
- Bordetella pertussis (strain Tohama I / ATCC BAA-589 / NCTC 13251): valS, Valine--tRNA ligase (Q7VWK6; by sequence model)
- Borrelia garinii subsp. bavariensis (strain ATCC BAA-2496 / DSM 23469 / PBi) (Borreliella bavariensis): valS, Valine--tRNA ligase (Q660D6; by sequence model)
- Borreliella burgdorferi (strain ATCC 35210 / DSM 4680 / CIP 102532 / B31) (Borrelia burgdorferi): valS, Valine--tRNA ligase (O51680; by sequence model)
- Bradyrhizobium diazoefficiens (strain JCM 10833 / BCRC 13528 / IAM 13628 / NBRC 14792 / USDA 110): valS, Valine--tRNA ligase (Q89LR8; by sequence model)
- Brucella melitensis biotype 1 (strain ATCC 23456 / CCUG 17765 / NCTC 10094 / 16M): valS, Valine--tRNA ligase (Q8YGX8; by sequence model)
- Brucella suis biovar 1 (strain 1330): valS, Valine--tRNA ligase (Q8G0Y3; by sequence model)
- Buchnera aphidicola subsp. Acyrthosiphon pisum (strain APS) (Acyrthosiphon pisum symbiotic bacterium): valS, Valine--tRNA ligase (P57447; by sequence model)
- Buchnera aphidicola subsp. Baizongia pistaciae (strain Bp): valS, Valine--tRNA ligase (Q89AG3; by sequence model)
- Buchnera aphidicola subsp. Schizaphis graminum (strain Sg): valS, Valine--tRNA ligase (Q8K9I1; by sequence model)
- Burkholderia mallei (strain ATCC 23344): valS, Valine--tRNA ligase (Q62KW5; by sequence model)
- Burkholderia pseudomallei (strain K96243): valS, Valine--tRNA ligase (Q63TI8; by sequence model)
- Caenorhabditis elegans: glp-4, Valine--tRNA ligase (Q9U1Q4; curator inference)
- Caldanaerobacter subterraneus subsp. tengcongensis (strain DSM 15242 / JCM 11007 / NBRC 100824 / MB4) (Thermoanaerobacter tengcongensis): valS, Valine--tRNA ligase (Q8RBN5; by sequence model)
- Campylobacter jejuni (strain RM1221): valS, Valine--tRNA ligase (Q5HV17; by sequence model)
- Campylobacter jejuni subsp. jejuni serotype O:2 (strain ATCC 700819 / NCTC 11168): valS, Valine--tRNA ligase (Q9PPE4; by sequence model)
- Carboxydothermus hydrogenoformans (strain ATCC BAA-161 / DSM 6008 / Z-2901): valS, Valine--tRNA ligase (Q3AF87; by sequence model)
- Caulobacter vibrioides (strain ATCC 19089 / CIP 103742 / CB 15) (Caulobacter crescentus): valS, Valine--tRNA ligase (Q9A8N3; by sequence model)
- Cereibacter sphaeroides (strain ATCC 17023 / DSM 158 / JCM 6121 / CCUG 31486 / LMG 2827 / NBRC 12203 / NCIMB 8253 / ATH 2.4.1.) (Rhodobacter sphaeroides): valS, Valine--tRNA ligase (Q3J4Z5; by sequence model)
- Cereibacter sphaeroides (strain ATCC 17029 / ATH 2.4.9) (Rhodobacter sphaeroides): valS, Valine--tRNA ligase (A3PHJ6; by sequence model)
- Cereibacter sphaeroides (strain KD131 / KCTC 12085) (Rhodobacter sphaeroides): valS, Valine--tRNA ligase (B9KMT9; by sequence model)
- Chlamydia abortus (strain DSM 27085 / S26/3) (Chlamydophila abortus): valS, Valine--tRNA ligase (Q5L5J6; by sequence model)
- Chlamydia caviae (strain ATCC VR-813 / DSM 19441 / 03DC25 / GPIC) (Chlamydophila caviae): valS, Valine--tRNA ligase (Q822K4; by sequence model)
- Chlamydia felis (strain Fe/C-56) (Chlamydophila felis): valS, Valine--tRNA ligase (Q255D3; by sequence model)
- Chlamydia muridarum (strain MoPn / Nigg): valS, Valine--tRNA ligase (Q9PK91; by sequence model)
- Chlamydia pneumoniae (Chlamydophila pneumoniae): valS, Valine--tRNA ligase (Q9Z987; by sequence model)
- Chlamydia trachomatis serovar A (strain ATCC VR-571B / DSM 19440 / HAR-13): valS, Valine--tRNA ligase (Q3KM60; by sequence model)
- Chlamydia trachomatis serovar D (strain ATCC VR-885 / DSM 19411 / UW-3/Cx): valS, Valine--tRNA ligase (O84304; by sequence model)
- Chlamydia trachomatis serovar L2 (strain ATCC VR-902B / DSM 19102 / 434/Bu): valS, Valine--tRNA ligase (B0B7L8; by sequence model)
- Chlamydia trachomatis serovar L2b (strain UCH-1/proctitis): valS, Valine--tRNA ligase (B0BBT3; by sequence model)
- Chlorobaculum tepidum (strain ATCC 49652 / DSM 12025 / NBRC 103806 / TLS) (Chlorobium tepidum): valS, Valine--tRNA ligase (Q8KC74; by sequence model)
- Christiangramia forsetii (strain DSM 17595 / CGMCC 1.15422 / KT0803) (Gramella forsetii): valS, Valine--tRNA ligase (A0M5I5; by sequence model)
- Chromobacterium violaceum (strain ATCC 12472 / DSM 30191 / JCM 1249 / CCUG 213 / NBRC 12614 / NCIMB 9131 / NCTC 9757 / MK): valS, Valine--tRNA ligase (Q7NUM8; by sequence model)
- Clostridium acetobutylicum (strain ATCC 824 / DSM 792 / JCM 1419 / IAM 19013 / LMG 5710 / NBRC 13948 / NRRL B-527 / VKM B-1787 / 2291 / W): valS, Valine--tRNA ligase (Q97GG8; by sequence model)
- Clostridium perfringens (strain 13 / Type A): valS, Valine--tRNA ligase (Q8XJ42; by sequence model)
- Clostridium tetani (strain Massachusetts / E88): valS, Valine--tRNA ligase (Q891R5; by sequence model)
- Colwellia psychrerythraea (strain 34H / ATCC BAA-681) (Vibrio psychroerythus): valS, Valine--tRNA ligase (Q488M6; by sequence model)
- Corynebacterium diphtheriae (strain ATCC 700971 / NCTC 13129 / Biotype gravis): valS, Valine--tRNA ligase (Q6NFV0; by sequence model)
- Corynebacterium efficiens (strain DSM 44549 / YS-314 / AJ 12310 / JCM 11189 / NBRC 100395): valS, Valine--tRNA ligase (Q8FN65; by sequence model)
- Corynebacterium glutamicum (strain ATCC 13032 / DSM 20300 / JCM 1318 / BCRC 11384 / CCUG 27702 / LMG 3730 / NBRC 12168 / NCIMB 10025 / NRRL B-2784 / 534): valS, Valine--tRNA ligase (Q8NN37; by sequence model)
- Corynebacterium jeikeium (strain K411): valS, Valine--tRNA ligase (Q4JWU8; by sequence model)
- Coxiella burnetii (strain RSA 493 / Nine Mile phase I): valS, Valine--tRNA ligase (Q83DD0; by sequence model)
- Cupriavidus pinatubonensis (strain JMP 134 / LMG 1197) (Cupriavidus necator (strain JMP 134)): valS, Valine--tRNA ligase (Q474E1; by sequence model)
- Cutibacterium acnes (strain DSM 16379 / KPA171202) (Propionibacterium acnes): valS, Valine--tRNA ligase (Q6A7F4; by sequence model)
- Dechloromonas aromatica (strain RCB): valS, Valine--tRNA ligase (Q47BG6; by sequence model)
- Dehalococcoides mccartyi (strain ATCC BAA-2266 / KCTC 15142 / 195) (Dehalococcoides ethenogenes (strain 195)): valS, Valine--tRNA ligase (Q3Z9C5; by sequence model)
- Dehalococcoides mccartyi (strain CBDB1): valS, Valine--tRNA ligase (Q3ZZG9; by sequence model)
- Deinococcus radiodurans (strain ATCC 13939 / DSM 20539 / JCM 16871 / CCUG 27074 / LMG 4051 / NBRC 15346 / NCIMB 9279 / VKM B-1422 / R1): valS, Valine--tRNA ligase (Q9RY06; by sequence model)
- Desulfotalea psychrophila (strain LSv54 / DSM 12343): valS, Valine--tRNA ligase (Q6AMA0; by sequence model)
- Dictyostelium discoideum (Social amoeba): valS2, Probable valine--tRNA ligase, mitochondrial (Q54I78); valS1, Probable valine--tRNA ligase, cytoplasmic (Q86KU2)
- Ehrlichia canis (strain Jake): valS, Valine--tRNA ligase (Q3YT16; by sequence model)
- Ehrlichia ruminantium (strain Gardel): valS, Valine--tRNA ligase (Q5FF72; by sequence model)
- Ehrlichia ruminantium (strain Welgevonden): valS, Valine--tRNA ligase (Q5HC99; by sequence model)
- Encephalitozoon cuniculi (strain GB-M1) (Microsporidian parasite): ECU04_1140, Probable valine--tRNA ligase, cytoplasmic (Q8SS27)
- Enterococcus faecalis (strain ATCC 700802 / V583): valS, Valine--tRNA ligase (Q82ZW6; by sequence model)
- Escherichia coli (strain K12): valS, Valine--tRNA ligase (P07118)
- Escherichia coli O157:H7: valS, Valine--tRNA ligase (Q8XCB3; by sequence model)
- Escherichia coli O6:H1 (strain CFT073 / ATCC 700928 / UPEC): valS, Valine--tRNA ligase (Q8FAD1; by sequence model)
- Fervidobacterium nodosum (strain ATCC 35602 / DSM 5306 / Rt17-B1): valS, Valine--tRNA ligase (A7HJX5; by sequence model)
- Francisella tularensis subsp. tularensis (strain SCHU S4 / Schu 4): valS, Valine--tRNA ligase (Q5NHZ4; by sequence model)
- Fusobacterium nucleatum subsp. nucleatum (strain ATCC 25586 / DSM 15643 / BCRC 10681 / CIP 101130 / JCM 8532 / KCTC 2640 / LMG 13131 / VPI 4355): valS, Valine--tRNA ligase (Q8RHK3; by sequence model)
- Geobacillus kaustophilus (strain HTA426): valS, Valine--tRNA ligase (Q5KWL3; by sequence model)
- Geobacillus stearothermophilus (Bacillus stearothermophilus): valS, Valine--tRNA ligase (P11931)
- Geobacter sulfurreducens (strain ATCC 51573 / DSM 12127 / PCA): valS, Valine--tRNA ligase (Q74BJ6; by sequence model)
- Gloeobacter violaceus (strain ATCC 29082 / PCC 7421): valS, Valine--tRNA ligase (Q7NCQ9; by sequence model)
- Gluconobacter oxydans (strain 621H) (Gluconobacter suboxydans): valS, Valine--tRNA ligase (Q5FN28; by sequence model)
- Granulibacter bethesdensis (strain ATCC BAA-1260 / CGDNIH1): valS, Valine--tRNA ligase (Q0BTM1; by sequence model)
- Haemophilus ducreyi (strain 35000HP / ATCC 700724): valS, Valine--tRNA ligase (Q7VN93; by sequence model)
- Haemophilus influenzae (strain 86-028NP): valS, Valine--tRNA ligase (Q4QKA4; by sequence model)
- Haemophilus influenzae (strain ATCC 51907 / DSM 11121 / KW20 / Rd): valS, Valine--tRNA ligase (P43834; by sequence model)
- Haemophilus influenzae (strain PittEE): valS, Valine--tRNA ligase (A5UBZ9; by sequence model)
- Haemophilus influenzae (strain PittGG): valS, Valine--tRNA ligase (A5UEN9; by sequence model)
- Haemophilus parainfluenzae: valS, Valine--tRNA ligase (P36432)
- Halalkalibacterium halodurans (strain ATCC BAA-125 / DSM 18197 / FERM 7344 / JCM 9153 / C-125) (Bacillus halodurans): valS, Valine--tRNA ligase (Q9K8G8; by sequence model)
- Haloarcula marismortui (strain ATCC 43049 / DSM 3752 / JCM 8966 / VKM B-1809) (Halobacterium marismortui): valS, Valine--tRNA ligase (Q5V1H0; by sequence model)
- Halobacterium salinarum (strain ATCC 29341 / DSM 671 / R1): valS, Valine--tRNA ligase (B0R841; by sequence model)
- Halobacterium salinarum (strain ATCC 700922 / JCM 11081 / NRC-1) (Halobacterium halobium): valS, Valine--tRNA ligase (Q9HMG9; by sequence model)
- Helicobacter hepaticus (strain ATCC 51449 / 3B1): valS, Valine--tRNA ligase (Q7VHN2; by sequence model)
- Helicobacter pylori (strain ATCC 700392 / 26695) (Campylobacter pylori): valS, Valine--tRNA ligase (P56000; by sequence model)
- Helicobacter pylori (strain J99 / ATCC 700824) (Campylobacter pylori J99): valS, Valine--tRNA ligase (Q9ZK61; by sequence model)
- Herminiimonas arsenicoxydans: valS, Valine--tRNA ligase (A4G1V2; by sequence model)
- Histophilus somni (strain 2336) (Haemophilus somnus): valS, Valine--tRNA ligase (B0USP0; by sequence model)
- Idiomarina loihiensis (strain ATCC BAA-735 / DSM 15497 / L2-TR): valS, Valine--tRNA ligase (Q5QY15; by sequence model)
- Janthinobacterium sp. (strain Marseille) (Minibacterium massiliensis): valS, Valine--tRNA ligase (A6SUQ8; by sequence model)
- Lacticaseibacillus casei (Lactobacillus casei): valS, Valine--tRNA ligase (P36420; by sequence model)
- Lactiplantibacillus plantarum (strain ATCC BAA-793 / NCIMB 8826 / WCFS1) (Lactobacillus plantarum): valS, Valine--tRNA ligase (Q88UX7; by sequence model)
- Lactobacillus acidophilus (strain ATCC 700396 / NCK56 / N2 / NCFM): valS, Valine--tRNA ligase (Q5FKW5; by sequence model)
- Lactobacillus johnsonii (strain CNCM I-12250 / La1 / NCC 533): valS, Valine--tRNA ligase (Q74JZ8; by sequence model)
- Lactococcus lactis subsp. lactis (strain IL1403) (Streptococcus lactis): valS, Valine--tRNA ligase (Q9CDP6; by sequence model)
- Laribacter hongkongensis (strain HLHK9): valS, Valine--tRNA ligase (C1D6J9; by sequence model)
- Latilactobacillus sakei subsp. sakei (strain 23K) (Lactobacillus sakei subsp. sakei): valS, Valine--tRNA ligase (Q38XD1; by sequence model)
- Legionella pneumophila (strain Lens): valS, Valine--tRNA ligase (Q5WYI0; by sequence model)
- Legionella pneumophila (strain Paris): valS, Valine--tRNA ligase (Q5X728; by sequence model)
- Legionella pneumophila subsp. pneumophila (strain Philadelphia 1 / ATCC 33152 / DSM 7513): valS, Valine--tRNA ligase (Q5ZXL2; by sequence model)
- Leifsonia xyli subsp. xyli (strain CTCB07): valS, Valine--tRNA ligase (Q6AFZ2; by sequence model)
- Leptospira interrogans serogroup Icterohaemorrhagiae serovar Lai (strain 56601): valS, Valine--tRNA ligase (Q8EZT8; by sequence model)
- Leptospira interrogans serogroup Icterohaemorrhagiae serovar copenhageni (strain Fiocruz L1-130): valS, Valine--tRNA ligase (Q72V30; by sequence model)
- Listeria innocua serovar 6a (strain ATCC BAA-680 / CLIP 11262): valS, Valine--tRNA ligase (Q92BG2; by sequence model)
- Listeria monocytogenes serotype 4b (strain F2365): valS, Valine--tRNA ligase (Q71ZB6; by sequence model)
- Listeria monocytogenes serovar 1/2a (strain ATCC BAA-679 / EGD-e): valS, Valine--tRNA ligase (Q8Y6X9; by sequence model)
- Macaca mulatta (Rhesus macaque): VARS2, Valine--tRNA ligase, mitochondrial (Q5TM74; by similarity)
- Malacoplasma penetrans (strain HF-2) (Mycoplasma penetrans): valS, Valine--tRNA ligase (Q8EX08; by sequence model)
- Mannheimia succiniciproducens (strain KCTC 0769BP / MBEL55E): valS, Valine--tRNA ligase (Q65S97; by sequence model)
- Mesomycoplasma hyopneumoniae (strain 232) (Mycoplasma hyopneumoniae): valS, Valine--tRNA ligase (Q5ZZL4; by sequence model)
- Mesomycoplasma hyopneumoniae (strain 7448) (Mycoplasma hyopneumoniae): valS, Valine--tRNA ligase (Q4A755; by sequence model)
- Mesomycoplasma hyopneumoniae (strain J / ATCC 25934 / NCTC 10110) (Mycoplasma hyopneumoniae): valS, Valine--tRNA ligase (Q4A917; by sequence model)
- Mesoplasma florum (strain ATCC 33453 / NBRC 100688 / NCTC 11704 / L1) (Acholeplasma florum): valS, Valine--tRNA ligase (Q6F1B1; by sequence model)
- Mesorhizobium japonicum (strain LMG 29417 / CECT 9101 / MAFF 303099) (Mesorhizobium loti (strain MAFF 303099)): valS, Valine--tRNA ligase (Q98LB1; by sequence model)
- Methanocaldococcus jannaschii (strain ATCC 43067 / DSM 2661 / JAL-1 / JCM 10045 / NBRC 100440) (Methanococcus jannaschii): valS, Valine--tRNA ligase (Q58413; by sequence model)
- Methanococcus maripaludis (strain DSM 14266 / JCM 13030 / NBRC 101832 / S2 / LL): valS, Valine--tRNA ligase (Q6LZP0; by sequence model)
- Methanopyrus kandleri (strain AV19 / DSM 6324 / JCM 9639 / NBRC 100938): valS, Valine--tRNA ligase (Q8TVG5; by sequence model)
- Methanosarcina acetivorans (strain ATCC 35395 / DSM 2834 / JCM 12185 / C2A): valS, Valine--tRNA ligase (Q8TLI4; by sequence model)
- Methanosarcina barkeri (strain Fusaro / DSM 804): valS, Valine--tRNA ligase (Q46B32; by sequence model)
- Methanosarcina mazei (strain ATCC BAA-159 / DSM 3647 / Goe1 / Go1 / JCM 11833 / OCM 88) (Methanosarcina frisia): valS, Valine--tRNA ligase (Q8Q024; by sequence model)
- Methanothermobacter thermautotrophicus (strain ATCC 29096 / DSM 1053 / JCM 10044 / NBRC 100330 / Delta H) (Methanobacterium thermoautotrophicum): valS, Valine--tRNA ligase (O26861; by sequence model)
- Methanothrix thermoacetophila (strain DSM 6194 / JCM 14653 / NBRC 101360 / PT) (Methanosaeta thermophila): valS, Valine--tRNA ligase (A0B7C2; by sequence model)
- Methylococcus capsulatus (strain ATCC 33009 / NCIMB 11132 / Bath): valS, Valine--tRNA ligase (Q606C1; by sequence model)
- Mus musculus (Mouse): Vars2, Valine--tRNA ligase, mitochondrial (Q3U2A8; by similarity); Vars1, Valine--tRNA ligase (Q9Z1Q9)
- Mycobacterium bovis (strain ATCC BAA-935 / AF2122/97): valS, Valine--tRNA ligase (P67600; by sequence model)
- Mycobacterium leprae (strain TN): valS, Valine--tRNA ligase (Q9CBY7; by sequence model)
- Mycobacterium tuberculosis (strain ATCC 25618 / H37Rv): valS, Valine--tRNA ligase (P9WFS9; by sequence model)
- Mycobacterium tuberculosis (strain CDC 1551 / Oshkosh): valS, Valine--tRNA ligase (P9WFS8; by sequence model)
- Mycolicibacterium paratuberculosis (strain ATCC BAA-968 / K-10) (Mycobacterium paratuberculosis): valS, Valine--tRNA ligase (Q73XN8; by sequence model)
- Mycoplasma mobile (strain ATCC 43663 / 163K / NCTC 11711) (Mesomycoplasma mobile): valS, Valine--tRNA ligase (Q6KID2; by sequence model)
- Mycoplasma mycoides subsp. mycoides SC (strain CCUG 32753 / NCTC 10114 / PG1): valS, Valine--tRNA ligase (Q6MTU2; by sequence model)
